# EVEN-plus syndrome
KEGG disease H02343
Category: Congenital malformation

EVEN-plus (epiphyseal, vertebral, ear, nose, plus associated findings) syndrome is a rare multiple congenital anomalies syndrome. Mutations in the HSPA9 gene, coding for the mitochondrial chaperone mortalin, cause EVEN-plus syndrome.

## Genes
* HSPA9 (heat shock protein family A (Hsp70) member 9)

## Pathways
* RNA degradation (hsa03018)

## Classification
* Human diseases in ICD-11 classification > 20 Developmental anomalies > Multiple developmental anomalies or syndromes > LD2F  Syndromes with multiple structural anomalies, without predominant body system involvement

## Cross-references
* ICD-11: LD2F.Y
* OMIM: 616854

## References
* Amiel J et al. Epiphyseal, vertebral, and ear (EVE) dysplasia: a new syndrome? J Med Genet 36:561-4 (1999) doi:10.1136/jmg.36.7.561
* Royer-Bertrand B et al. Mutations in the heat-shock protein A9 (HSPA9) gene cause the EVEN-PLUS syndrome of congenital malformations and skeletal dysplasia. Sci Rep 5:17154 (2015) doi:10.1038/srep17154
* Moseng MA et al. Biophysical Consequences of EVEN-PLUS Syndrome Mutations for the Function of Mortalin. J Phys Chem B 123:3383-3396 (2019) doi:10.1021/acs.jpcb.9b00071
